A biosynthetic gene cluster
Organism: Streptococcus mutans (NCBI taxon 1309)
Biosynthetic class: NRPS, Type I
Locus: MK144293.1, positions 1-62987. Evidence linking the locus to the compound: Heterologous expression; Knock-out studies
Annotation: completeness unknown, quality questionable.

Genes, in cluster order
QCY50736.1 (348 aa, + strand): translation elongation factor ts
QCY50738.1 (359 aa, + strand): hypothetical protein. predicted role: biosynthetic, additional
QCY50739.1 (403 aa, + strand): thiolase family protein
QCY50740.1 (148 aa, + strand): hypothetical protein
QCY50741.1 (1024 aa, + strand): non-ribosomal peptide synthetase. predicted role: biosynthetic; domain order Condensation_LCL - AMP-binding - PCP
QCY50742.1 (913 aa, + strand): PKs and AMP-binding domain-containing protein. predicted role: biosynthetic, additional; domain order PKS_KS(Hybrid-KS) - PP-binding - Thioesterase
QCY50743.1 (167 aa, - strand): HXXEE domain-containing protein
QCY50744.1 (180 aa, + strand): TetR/AcrR family transcriptional regulator
QCY50745.1 (180 aa, - strand): TetR family transcriptional regulator
QCY50746.1 (598 aa, + strand): DHA2 family efflux MFS transporter permease subunit. predicted role: transport
QCY50747.1 (112 aa, - strand): putative small multi-drug export protein
QCY50748.1 (31 aa, - strand): hypothetical protein
QCY50737.1 (154 aa, + strand): CtsR family transcriptional regulator

Assembly line
Module Unk01 on QCY50741.1 (NRPS type1): adenylation selecting leucine [Structure-based inference [PMID 31413323]]

References: PMID 31413323

This cluster makes mutanocyclin, leuvalin, tyrvalin (MIBiG BGC0002287).

Compounds
mutanocyclin: SMILES CC(=O)C1=C(O)[C@@H](CC(C)C)NC1=O; database ids npatlas:NPA027195, pubchem:54683942
leuvalin: SMILES CC(C)CC1=CN=C(C(=O)N1)C(C)C; database ids pubchem:121434429
tyrvalin: SMILES OC1=CC=C(CC(N2)=CN=C(C(C)C)C2=O)C=C1